Pathway figure: Metabolic pathway of clopidogrel
Paper: Clopidogrel variability: role of plasma protein binding alterations. Shobana Ganesan, et al. Br J Clin Pharmacol. 2013 Jun;75(6):1468-1477. PMC3690105, F1
Candidate Homo sapiens genes, from OCR of the figure and alias matching: CYP2B6, CYP2C19, CYP2C9

Caption: Metabolic pathway of clopidogrel. The pro-drug, clopidogrel, is converted to a minor (10–15%) active thiol metabolite (SR26334) upon sequential metabolism by hepatic cytochrome P450 enzymes. Upon secretion into plasma, the active metabolite is either plasma protein bound (>98%) or as the unbound species which is available for irreversible binding with platelets in order to inhibit their aggregation. On the other hand, hepatic carboxylesterase is responsible for the formation of the major (∼85%) inactive carboxyl metabolite (R-130964). Our hypothesis is that the inactive metabolite, which is highly plasma protein bound (>98%) and available in high concentrations in plasma, might compete with the active metabolite for the plasma protein binding sites. This would result in decreased plasma protein binding and increased unbound active metabolite, thus leading to enhanced pharmacological response
